17β-Hydroxysteroid dehydrogenase 2, inhibition
Key event 2250, AOP-Wiki

Level of organisation: Molecular
Cell type: eukaryotic cell
Organ: uterus
Downstream events: Estradiol availability, increased
Taxa (evidence): mammals, Invertebrates, fish, Amphibia, Aves
Life stages: All life stages
Sex: Male, Female

Part of:
- 17β-Hydroxysteroid dehydrogenase 2, inhibition leading to activation, estrogen receptor alpha (AOP 565, as molecular initiating event)

How it works:
Biological state
17β-hydroxysteroid dehydrogenase 2 (HSD17B2) belongs to the superfamily of short-chain dehydrogenase/reductase (SDR). SDRs constitute a large protein family of oxidoreductases, widely present in prokaryotes and eukaryotes. These enzymes typically display a subunit chain-length of about 250–350 amino acid residues and share few distinct sequence motifs comprising conserved nucleotide cofactor binding and active site residues. Despite their low level of conservation (15–30% overall residue identity), enzymes of this family show a conserved α/β sandwich folding pattern, where a central β -sheet is flanked by several helices in a typical motif (Rossmann tertiary fold) binding with NADP as cofactor. These NADP (H) dependent dehydrogenases/reductases act on heterogenous substrates, and a highly variable C-terminal segment creates unique active sites and ligand binding properties (reviewed in Lucacik et al., 2006) (Fig. 1).
The enzymes from the HSD17B family catalyse the NADP(H) dependent oxidation or reduction of hydroxyl/keto groups of estrogens and androgens. The major redox activity at the 17b-position of the steroid, however, several of the HSD17Bs are able to convert multiple substrates at multiple sites (e.g., at the 3rd position on the steroid ring, Day et al., 2008). Being involved in the last step of the biosynthesis of sex steroids from cholesterol, the HSD17B family contributes to regulating intracellular availability of steroid hormone ligands to their nuclear receptors as pre-receptor control mechanism, since the 17β -hydroxylated steroids bind androgen and estrogen receptors with much higher affinity than the 17-oxo steroids.
Figure 1 Human steroidogenic enzymes and peripheral steroid synthesis. Enzymes involved in intracrine metabolism of sex steroid ligands (testosterone (red), 5- dihydrotestosterone (red), estradiol (yellow)); 1: steroid sulfatase, 2: 3-HSD/4,5 isomerase, 3: aromatase (CYP19), 4: 5-reductase, 5: 3-HSD/3-oxo reductase. The numbers of the HSD17Bs involved in reductive and oxidative reactions are marked below and above the arrows respectively (for details c.f. text). Further abbreviations: DHEA-S: dehydroepiandrosterone-sulfate, DHEA: dehydroepiandrosterone, 5A-diol: 5-androstene, 3α,17β diol; 4-Adione: 4-androstene, 3,17-dione; E1: estrone; E2: estradiol, E1-S: estronesulfate; E2-S: estradiolsulfate; androstanediol: 3α,17β-androstanediol; 5α-DHT: 5α-dihydrotestoste (from Lukacik et al., 2006)
At present, 14 mammalian HSD17Bs have been described or annotated, of which 12 orthologs in humans. Out of the 12 human forms, some have been structurally characterised, including HSD17B1, 4, 5, 10, 11 and 14. Each type of HSD17B has a selective substrate affinity, directional (reductive or oxidative) activity in intact cells, and a particular tissue distribution (Poirier 2003). Orthologs to HSD17B1 and HSD17B2 are described in various mammalian species (including rat and mouse) (bgee.org).
At the current status of knowledge, the most relevant HSD17Bs for estrogen metabolism are HSD17B1 and 2. HSD17B1 catalyses the reduction of estrogens (and androgens), converting estrone (E1) into 17beta-estradiol (E2) using preferentially NADH (UniProt KB). Its expression pattern and the preferred reductive reaction direction makes HSD17B1 the major determinant of gonadal and peripheral estradiol synthesis (Peltoketo et al., 1999). HSD17B2 is widely distributed and catalyses the NAD-dependent oxidation of the highly active 17beta-hydroxysteroids, such as estradiol, testosterone, and dihydrotestosterone, to their less active forms (estrone, androstenedione, and 5alpha-androstan-3,17-dione respectively), regulating the biological potency of these steroids (UniProtKB). Other HSD17Bs either catalyse oxidoreduction of substrates other than (female) steroids or are not expressed in uterus, or are not fully characterised, therefore are not described in this context (see a review in Marchais-Oberwinkler et al., 2011).
HSD17Bs can be inhibited by various natural dietary constituents (e.g., phytoestrogens) and endogenous and exogenous compounds such as parabens, steroidal and nonsteroidal inhibitors (Salah et al., 2019). Their inhibition could cause derangements in their interplay at local level, and this can contribute to local imbalance in estrogen “activation” and “deactivation” and proliferative pathological conditions in the uterus (Miyashita et al., 2015).
In particular, the inhibition of HSD17B2 has been indicated to potentially increase the bioavailability of E2 in the uterus (Wikoff et al., 2015) and Sanders et al., (2016) reported that TBBPA at 250mg/kg body weight per day for 5 days is associated with downregulation of HSD17B2 in the uterus of the rat.
Selective HSD17B2 inhibitors have been identified, such as C18-C19 scaffold derivatives of E2 (e.g., spirolactones at position C17) and nonsteroidal compounds (e.g., spirodeltalactones, hydroxyphenylnapthole and biphenyl amides. These compounds were identified in silico and tested in vitro cellular systems however they have not reached in vivo phase (preclinical or clinical, Salah et al., 2019)
Biological compartment
Distribution of mRNA varies according to the specific enzyme; HSD17B1 is predominantly expressed in humans in placenta, breast, ovary, as well as in the uterus (endometrium), adipose tissues, brain and gastrointestinal tract (UniProt, Wang et al., 2019); HSD17B2 showing widespread distribution in human, including the gastrointestinal tract (intestine, liver, pancreas), bone, ovary, placenta, endometrium and prostate (see bgee.org).
In a normal cycling endometrium, HSD17B2 protein and mRNA are present at all the stages of the secretory phase, located in the endoplasmic reticulum, not in the endometrial mucosa during the proliferative phase, while HSD17B1 are not detectable in any stage (Utsunomiya et al., 2001).
General role in biology
The HSDs are integral parts of systemic (endocrine) and local (intracrine) mechanisms. In target tissues, they convert inactive steroid hormones to their corresponding active forms and vice versa; their interplay modulates the transactivation of steroid hormone receptors (or other elements of the non-genomic signal transduction pathways), acting as pre-receptor molecular switches (Marchais-Oberwinkler et al., 2011, Salah et al., 2019). In details, the 17β -hydroxysteroid dehydrogenase enzymes (HSD17s) catalyze the NAD(P)(H) dependent oxidoreduction of hydroxyl/keto groups at position C17 of androgens and estrogens; and estrogen receptors transactivate their target genes by binding the 17β -hydroxylated steroids with much higher affinity than the 17-oxo steroids.
In the uterus, estrone is converted into the more potent estradiol by HSD17B1, and the reverse reaction leading to the production of estrone from estradiol is catalysed mainly by HSD17B2. Derangements in this interplay can contribute to local imbalance in estrogen “activation” and “deactivation” and proliferative pathological conditions in the uterus (e.g., Miyashita et al., 2015, Hashimoto et al., 2018). High levels of HSD17B1 mRNA and increased E2/E1 ratio are described in uterine proliferative conditions such as endometriosis, endometrial hyperplasia and uterine leiomyoma and inhibitors of this enzyme are investigated as potential therapeutics for these conditions (Marchais-Oberwinkler et al., 2011, Salah et al., 2019).
The role of HSD17B2 in pathologies of estrogen-sensitive tissues is emerging, and its inhibition could potentially increase the bioavailability of E2 in the uterus (Wikoff et al., 2015). Down-regulation of HSD17B2 gene was noted in the distal uterus of TBBPA-treated rats (Sanders et al., 2014). Utsunomiya et al., 2001 demonstrated 17b-HSD type 2 immunoreactivity in the cytoplasm of endometrial endometrioid adenocarcinomas cell; Hashimoto et al (2018) demonstrated that androgen-mediated increase in HSD17B2 mRNA levels in HEC-1B cells is associated with significantly reduced E2 induced cell proliferation; in addition, the author investigated the HSD17B2 status of endometroid endometrial carcinoma cells and 19/53 sample immunoreactive for the enzyme, positively correlated with the intratumorally DHT concentration; this status was inversely associated with the histological grade, proliferation index and clinical stage and patients tended to have better prognosis than those negative for HSD17B2 immunoreactivity.
High levels of HSD17B2 mRNA have been demonstrated in the epithelial cell component of whole endometrial tissue upon exposure to progesterone both in vivo and in vitro Bulun et al., 2010.

How it is measured or detected:
Expression:
- qRT-PCR, Northern blot: HSD17B2 mRNA expression
- Western blotting: HSD17B2 protein levels
- Immunohistochemistry: HSD17B2 protein (Miyashita et al., 2015, 2004, Hashimoto et al., 2018).
Activity:
- Radiometric assays (Singh and Reed 1991) after extraction and separation by thin layer chromatography (Kitawaki et al., 2000) or HPLC in whole cells and lysates
- Homogeneous proximity (Kokko et al.,2006) and ﬂuorescence resonance energy transfer (FRET)-based assays (Kokko et al., 2007) (high throughput in vitro screening)
- Sensitive HPLC-based methods can be used for tissue sample analysis (Delvoux et al., 2007).

Taxonomic applicability:
Biological domains of applicability
- Taxonomic applicability
- Mammalians, birds. Invertebrates were not investigated.
- Life stage applicability
- All life stages, mainly adulthood (UniProt)
- Sex applicability
- Males, females.
- Evidence for the biological domain of applicability
- HSD17B2 enzyme catalyses the oxidation of E2 to the less potent E1 (estrone), participating in the modulation of the estrogenic signalling in the uterus.
- Inhibition of HSD17B2 could increase E2 available to estrogenic activation pathways in estrogenic sensitive tissues (uterus).

References:
Bgee, online. Available online: https://bgee.org/
Bulun SE, Cheng Y-H, Pavone ME, Yin P, Imir G, Utsunomiya H, Thung S, Xue Q, Marsh EE, Tokunaga H, Ishikawa H, Kurita T and Su EJ, 2010. 17β-Hydroxysteroid Dehydrogenase-2 Deficiency and Progesterone Resistance in Endometriosis. Semin Reprod Med, 28:044-050
Day JM, Tutill HJ, Purohit A and Reed MJ, 2008. Design and validation of specific inhibitors of 17beta-hydroxysteroid dehydrogenases for therapeutic application in breast and prostate cancer, and in endometriosis. Endocr Relat Cancer, 15:665-692. doi: 10.1677/erc-08-0042
Delvoux B, Husen B, Aldenhoff Y, Koole L, Dunselman G, Thole H and Groothuis P, 2007. A sensitive HPLC method for the assessment of metabolic conversion of estrogens. J Steroid Biochem Mol Biol, 104:246-251. doi: 10.1016/j.jsbmb.2007.03.006
Hashimoto C, Miki Y, Tanaka S, Takagi K, Fue M, Doe Z, Li B, Yaegashi N, Suzuki T and Ito K, 2018. 17β-Hydroxysteroid Dehydrogenase Type 2 Expression Is Induced by Androgen Signaling in Endometrial Cancer. Int J Mol Sci, 19:1139
Kitawaki J, Koshiba H, Ishihara H, Kusuki I, Tsukamoto K and Honjo H, 2000. Progesterone Induction of 17β-Hydroxysteroid Dehydrogenase Type 2 during the Secretory Phase Occurs in the Endometrium of Estrogen-Dependent Benign Diseases But Not in Normal Endometrium. The Journal of Clinical Endocrinology & Metabolism, 85:3292-3296. doi: 10.1210/jcem.85.9.6829
Kokko L, Jaakohuhta S, Lindroos P and Soukka T, 2006. Improved homogeneous proximity-based screening assay of potential inhibitors of 17beta-hydroxysteroid dehydrogenases. Assay Drug Dev Technol, 4:671-678. doi: 10.1089/adt.2006.4.671
Lukacik P, Kavanagh KL and Oppermann U, 2006. Structure and function of human 17beta-hydroxysteroid dehydrogenases. Mol Cell Endocrinol, 248:61-71. doi: 10.1016/j.mce.2005.12.007
Marchais-Oberwinkler S, Henn C, Möller G, Klein T, Negri M, Oster A, Spadaro A, Werth R, Wetzel M, Xu K, Frotscher M, Hartmann RW and Adamski J, 2011. 17β-Hydroxysteroid dehydrogenases (HSD17Bs) as therapeutic targets: protein structures, functions, and recent progress in inhibitor development. J Steroid Biochem Mol Biol, 125:66-82. doi: 10.1016/j.jsbmb.2010.12.013
Miyashita M, Koga K, Takamura M, Izumi G, Nagai M, Harada M, Hirata T, Hirota Y, Fujii T and Osuga Y, 2014. Dienogest reduces proliferation, aromatase expression and angiogenesis, and increases apoptosis in human endometriosis. Gynecological endocrinology : the official journal of the International Society of Gynecological Endocrinology, 30:644-648. doi: 10.3109/09513590.2014.911279
Poirier D, 2003. Inhibitors of 17 beta-hydroxysteroid dehydrogenases. Curr Med Chem, 10:453-477. doi: 10.2174/0929867033368222
Salah M, Abdelsamie AS and Frotscher M, 2019. Inhibitors of 17β-hydroxysteroid dehydrogenase type 1, 2 and 14: Structures, biological activities and future challenges. Mol Cell Endocrinol, 489:66-81. doi: 10.1016/j.mce.2018.10.001